MNXR149899: Plasmenylethanolamine 2-acylhydrolase

Reaction: O-1-Alk-1-enyl-2-acyl-sn-glycero-3-phosphoethanolamine (MNXM728258) + H2O (WATER) = 1-(1-Alkenyl)-sn-glycero-3-phosphoethanolamine (MNXM730299) + Carboxylic acid (MNXM739620)
Not balanced or not checked.
Compounds:
- O-1-Alk-1-enyl-2-acyl-sn-glycero-3-phosphoethanolamine (MNXM728258; keggC:C04756), C8H14NO7P*2, charge 0, SMILES [*]/C=C\OCC(COP(=O)(O)OCCN)OC([*])=O
- H2O (WATER; mnx:WATER), H2O, charge 0, SMILES [H]O[H]
- 1-(1-Alkenyl)-sn-glycero-3-phosphoethanolamine (MNXM730299; keggC:C04635), C7H15NO6P*, charge 0, SMILES [*]/C=C\OC[C@@H](O)COP(=O)(O)OCCN
- Carboxylic acid (MNXM739620; seedM:cpd00049), CHO2*, charge 0, SMILES [*]C(=O)O[H]
EC numbers: 3.1.1.4 (phospholipase A2)

The same reaction in each source database:
- ModelSEED rxn07256 (Plasmenylethanolamine 2-acylhydrolase; R07379; plasmenylethanolamine 2-acylhydrolase): H2O + Plasmenylethanolamine = Carboxylic acid + H+ + 1-Alkenylglycerophosphoethanolamine
